From progesterone to Cdk1 activation: the scattered elements of a not fully understood signalling pathway
The G2-to-M transition from a phosphatase perspective: a new vision of the meiotic division. Tom Lemonnier, et al. Cell Div. 2020;15:9. PMC7249327, F3

Possible Homo sapiens genes, matched automatically to the figure's text: ARPP19, MOS, MYT1, FIG4, CDK1
Possible Mus musculus genes, matched automatically to the figure's text: Arpp19, Mos, Apk, Myt1, Fig4, Cdk1
